EC 3.4.21.2: chymotrypsin C (BRENDA)
Reaction: Preferential cleavage: Leu-/-, Tyr-/-, Phe-/-, Met-/-, Trp-/-, Gln-/-, Asn-/-
Class: Hydrolases > Acting on peptide bonds (peptidases) > Serine endopeptidases
Synonyms: caldecrin, chymotrypsin C, chymotrypsinogen C, CTRC, elastase-associated acidic endopeptidase, elastase-like chymotrypsin, enzyme Y, Granzyme M, GrzM, Serum calcium-decreasing factor

Protein:
- Sus scrofa, Bos taurus, Homo sapiens, Mus musculus, Conogethes punctiferalis [Sangild 1994, Thomson 1976, Keil-Dlouha 1972, Folk 1965a, Folk 1965b, Peanasky 1969, Gabert 1997, Nemoda 2006, Pao L.I.; Sumaria N.; Kelly J.M.; van Dommelen S.; Cretney E.; Wallace M.E.; Anthony D.A.; Uldrich A.P.; Godfrey D.I.; Papadimitriou J.M.; Mullbacher A.; Degli-Esposti M.A.; Smyth M.J. 2005, Josephrajkumar 2007, Rosendahl 2008, Szmola 2010]
- CTRC (Q99895); Homo sapiens [Szmola 2007, Szabo 2012, Batra 2013, Jancso 2016, Nemeth 2019]

Natural substrates and products:
- anionic trypsinogen + H2O -> ?; Homo sapiens [Jancso 2016]

Substrates and products:
- CTRC cleaves after a P1 Leu with at least tenfold higher catalytic efficiency than other enzymes tested; Homo sapiens [Szabo 2012]
- hydrolysis of Tyr, Phe, Met, Trp, Leu, Glu, and Asp; Sus scrofa [Folk 1965b]
- no activity with N-benzoyl-L-Tyr-p-nitroanilide, L-Leu-p-nitroanilide, and N-benzoyl-L-Arg-p-nitroanilide; Conogethes punctiferalis [Josephrajkumar 2007]
- A chain of oxidized insulin + H2O -> ?; Sus scrofa [Folk 1965a]
- acetyl-L-Leu methyl ester + H2O -> acetyl-L-Leu + methanol; Sus scrofa [Keil-Dlouha 1972]
- acetyl-L-Trp ethyl ester + H2O -> acetyl-L-Trp + ethanol; Sus scrofa [Keil-Dlouha 1972, Folk 1965a]
- B chain of oxidized insulin + H2O -> ?; Sus scrofa [Folk 1965a]
- benzoyl-L-Leu methyl ester + H2O -> benzoyl-L-Leu + methanol; Sus scrofa [Keil-Dlouha 1972]
- benzoyl-L-Met ethyl ester + H2O -> benzoyl-L-Met + ethanol; Sus scrofa [Folk 1965a]
- benzoyl-L-Tyr ethyl ester + H2O -> benzoyl-L-Tyr + ethanol; Sus scrofa [Keil-Dlouha 1972, Folk 1965a]
- benzoyl-Leu-ethyl ester + H2O -> benzoyl-Leu + ethanol; Sus scrofa [Folk 1965a]
- benzoyl-Phe ethyl ester + H2O -> benzoyl-Phe + ethanol; Sus scrofa [Keil-Dlouha 1972, Folk 1965a]
- benzyloxycarbonyl-L-Leu-Gly-amide + H2O -> benzyloxycarbonyl-L-Leu-Gly + NH3; Sus scrofa [Folk 1965a]
- beta-casein + H2O -> ?; Homo sapiens [Nemeth 2019]
- carboxymethylated reduced ribonuclease + H2O -> ?; Sus scrofa [Folk 1965a]
- cationic trypsin + H2O -> ? (product: selectively cleaves the Leu81-Glu82 peptide bond within the Ca2-binding loop); Homo sapiens [Szmola 2007]
- cationic trypsinogen + H2O -> ? (chymotrypsin activates trypsinogen by cleaving the N-terminal tripeptide of the protein); Homo sapiens [Nemoda 2006]
- cationic trypsinogen A16V + H2O -> ? (the A16V mutation of trypsinogen is processed 4fold more rapidly compared to wild-type trypsiongen); Homo sapiens [Nemoda 2006]
- Glucagon + H2O -> ?; Sus scrofa [Folk 1965a]
- human cationic trypsinogen + H2O -> ?; Homo sapiens [Nemeth 2019]
- human cationic trypsinogen + H2O -> ? (product: enzyme cleaves the Leu81-Glu82 peptide bond in the calcium-binding loop. Chymotrypsin C-mediated cleavage is stimulated threefold by mutation E82A and unaffected by mutations E79A and N84A in human cationic trypsinogen. Specific cleavage of the Leu81-Glu82 peptide bond is primarily determined by the enzymes' distinctively high activity on leucyl peptide bonds, with the P1' Glu82, P3' Asn84 and P4' Glu85 residues serving as additional specificity determinants); Homo sapiens [Szabo 2012]
- N-acetyl-Tyr ethyl ester + H2O -> N-acetyl-Tyr + ethanol; Sus scrofa [Thomson 1976, Keil-Dlouha 1972]
- N-succinyl-Ala-Ala-Pro-Phe-4-nitroanilide + H2O -> N-succinyl-Ala-Ala-Pro-Phe + 4-nitroaniline; Homo sapiens [Nemeth 2019]
- N-succinyl-Ala-Ala-Pro-Phe-p-nitroanilide + H2O -> N-succinyl-Ala-Ala-Pro-Phe + p-nitroaniline; Homo sapiens [Nemoda 2006, Szmola 2007]
- N-succinyl-L-Ala-Ala-Pro-Leu-p-nitroanilide + H2O -> N-succinyl-L-Ala-Ala-Pro-Leu + p-nitroaniline; Conogethes punctiferalis [Josephrajkumar 2007]
- oxidized oxytocin + H2O -> ?; Sus scrofa [Folk 1965a]
- p-nitrophenyl acetate + H2O -> p-nitrophenol + acetate; Sus scrofa [Folk 1965a]
- Ser-His-Leu-Val-Glu + H2O -> ?; Sus scrofa [Folk 1965a]
- succinyl-Ala-Ala-Pro-Ala 4-nitroanilide + H2O -> succinyl-Ala-Ala-Pro-Ala + 4-nitroaniline; Homo sapiens [Szabo 2012]
- succinyl-Ala-Ala-Pro-Asn 4-nitroanilide + H2O -> succinyl-Ala-Ala-Pro-Asn + 4-nitroaniline; Homo sapiens [Szabo 2012]
- succinyl-Ala-Ala-Pro-Gln 4-nitroanilide + H2O -> succinyl-Ala-Ala-Pro-Gln + 4-nitroaniline; Homo sapiens [Szabo 2012]
- succinyl-Ala-Ala-Pro-Ile 4-nitroanilide + H2O -> succinyl-Ala-Ala-Pro-Ile + 4-nitroaniline; Homo sapiens [Szabo 2012]
- succinyl-Ala-Ala-Pro-Leu 4-nitroanilide + H2O -> succinyl-Ala-Ala-Pro-Leu + 4-nitroaniline; Homo sapiens [Szabo 2012]
- succinyl-Ala-Ala-Pro-Met 4-nitroanilide + H2O -> succinyl-Ala-Ala-Pro-Met + 4-nitroaniline; Homo sapiens [Szabo 2012]
- succinyl-Ala-Ala-Pro-Phe 4-nitroanilide + H2O -> succinyl-Ala-Ala-Pro-Phe + 4-nitroaniline; Homo sapiens [Szabo 2012]
- succinyl-Ala-Ala-Pro-Trp 4-nitroanilide + H2O -> succinyl-Ala-Ala-Pro-Trp + 4-nitroaniline; Homo sapiens [Szabo 2012]
- succinyl-Ala-Ala-Pro-Tyr 4-nitroanilide + H2O -> succinyl-Ala-Ala-Pro-Tyr + 4-nitroaniline; Homo sapiens [Szabo 2012]
- succinyl-Ala-Ala-Pro-Val 4-nitroanilide + H2O -> succinyl-Ala-Ala-Pro-Val + 4-nitroaniline; Homo sapiens [Szabo 2012]
- Trypsinogen + H2O -> ?; Homo sapiens [Szmola 2007]

Inhibitors (-):
- Ca2+ (increasing the Ca2+ concentration from 0.025 mM to 1 mM progressively inhibits the degradation of cationic trypsin by chymotrypsin C, with essentially complete protection observed at 1 mM Ca2+); Homo sapiens [Szmola 2007]
- DFP; Sus scrofa [Folk 1965a]
- diphenyl carbamoyl chloride; Sus scrofa [Keil-Dlouha 1972]
- tosyl-L-Leu chloromethyl ketone; Sus scrofa [Keil-Dlouha 1972]

KM:
- 0.000168 mM for N-succinyl-L-Ala-Ala-Pro-Leu-p-nitroanilide (in 50 mM Tris-HCl (pH 8.0), with 20 mM CaCl2, at 37°C); Conogethes punctiferalis [Josephrajkumar 2007]
- 0.0105 mM for N-succinyl-Ala-Ala-Pro-Phe-4-nitroanilide (mutant enzyme T58M, pH and temperature not specified in the publication); Homo sapiens [Nemeth 2019]
- 0.0118 mM for succinyl-Ala-Ala-Pro-Leu 4-nitroanilide (pH 8.0, temperature not specified in the publication); Homo sapiens [Szabo 2012]
- 0.0134 mM for N-succinyl-Ala-Ala-Pro-Phe-4-nitroanilide (wild-type enzyme, pH and temperature not specified in the publication); Homo sapiens [Nemeth 2019]
- 0.0196 mM for succinyl-Ala-Ala-Pro-Tyr 4-nitroanilide (pH 8.0, temperature not specified in the publication); Homo sapiens [Szabo 2012]
- 0.022 mM for succinyl-Ala-Ala-Pro-Phe 4-nitroanilide (pH 8.0, temperature not specified in the publication); Homo sapiens [Szabo 2012]
- 0.0277 mM for succinyl-Ala-Ala-Pro-Trp 4-nitroanilide (pH 8.0, temperature not specified in the publication); Homo sapiens [Szabo 2012]
- 0.0304 mM for succinyl-Ala-Ala-Pro-Met 4-nitroanilide (pH 8.0, temperature not specified in the publication); Homo sapiens [Szabo 2012]
- 0.0605 mM for succinyl-Ala-Ala-Pro-Ile 4-nitroanilide (pH 8.0, temperature not specified in the publication); Homo sapiens [Szabo 2012]
- 0.1504 mM for succinyl-Ala-Ala-Pro-Val 4-nitroanilide (pH 8.0, temperature not specified in the publication); Homo sapiens [Szabo 2012]
- 0.392 mM for succinyl-Ala-Ala-Pro-Ala 4-nitroanilide (pH 8.0, temperature not specified in the publication); Homo sapiens [Szabo 2012]
- 0.4 mM for benzoyl-L-Leu methyl ester; Sus scrofa [Keil-Dlouha 1972]
- 0.738 mM for succinyl-Ala-Ala-Pro-Gln 4-nitroanilide (pH 8.0, temperature not specified in the publication); Homo sapiens [Szabo 2012]
- 0.85 mM for benzoyl-L-Phe ethyl ester; Sus scrofa [Keil-Dlouha 1972]
- 10 mM for acetyl-L-Leu methyl ester; Sus scrofa [Keil-Dlouha 1972]
- 10 mM for benzoyl-L-Met ethyl ester; Sus scrofa [Folk 1965a]
- 13 mM for Acetyl-Tyr ethyl ester; Sus scrofa [Thomson 1976]
- 15 mM for benzyloxycarbonyl-L-Leu-Gly-amide; Sus scrofa [Folk 1965a]
- 17 mM for benzoyl-L-Met ethyl ester; Sus scrofa [Folk 1965a]
- 2 mM for benzoyl-L-Tyr ethyl ester; Sus scrofa [Keil-Dlouha 1972]
- 2.1 mM for acetyl-L-Trp ethyl ester; Sus scrofa [Keil-Dlouha 1972]
- 20 mM for N-Acetyl-Tyr ethyl ester; Sus scrofa [Keil-Dlouha 1972]
- 28 mM for benzoyl-L-Leu ethyl ester; Sus scrofa [Folk 1965a]
- 3.452 mM for succinyl-Ala-Ala-Pro-Asn 4-nitroanilide (pH 8.0, temperature not specified in the publication); Homo sapiens [Szabo 2012]

kcat:
- 0.013 s-1 for benzyloxycarbonyl-L-Leu-Gly amide; Sus scrofa [Folk 1965a]
- 0.03 s-1 for succinyl-Ala-Ala-Pro-Ile 4-nitroanilide (pH 8.0, temperature not specified in the publication); Homo sapiens [Szabo 2012]
- 0.05 s-1 for succinyl-Ala-Ala-Pro-Val 4-nitroanilide (pH 8.0, temperature not specified in the publication); Homo sapiens [Szabo 2012]
- 0.1 s-1 for succinyl-Ala-Ala-Pro-Trp 4-nitroanilide (pH 8.0, temperature not specified in the publication); Homo sapiens [Szabo 2012]
- 0.3 s-1 for succinyl-Ala-Ala-Pro-Ala 4-nitroanilide (pH 8.0, temperature not specified in the publication); Homo sapiens [Szabo 2012]
- 0.32 s-1 for acetyl-L-Trp ethyl ester; Sus scrofa [Folk 1965a]
- 1.1 s-1 for succinyl-Ala-Ala-Pro-Gln 4-nitroanilide (pH 8.0, temperature not specified in the publication); Homo sapiens [Szabo 2012]
- 1.55 s-1 for benzoyl-L-Phe ethyl ester; Sus scrofa [Folk 1965a]
- 1.7 s-1 for benzoyl-L-Met ethyl ester; Sus scrofa [Folk 1965a]
- 11.7 s-1 for N-succinyl-Ala-Ala-Pro-Phe-4-nitroanilide (wild-type enzyme, pH and temperature not specified in the publication); Homo sapiens [Nemeth 2019]
- 13.2 s-1 for succinyl-Ala-Ala-Pro-Phe 4-nitroanilide (pH 8.0, temperature not specified in the publication); Homo sapiens [Szabo 2012]
- 14.9 s-1 for succinyl-Ala-Ala-Pro-Met 4-nitroanilide (pH 8.0, temperature not specified in the publication); Homo sapiens [Szabo 2012]
- 16.6 s-1 for succinyl-Ala-Ala-Pro-Tyr 4-nitroanilide (pH 8.0, temperature not specified in the publication); Homo sapiens [Szabo 2012]
- 170 s-1 for N-Acetyl-Tyr ethyl ester; Sus scrofa [Keil-Dlouha 1972]
- 24 s-1 for N-succinyl-Ala-Ala-Pro-Phe-4-nitroanilide (mutant enzyme T58M, pH and temperature not specified in the publication); Homo sapiens [Nemeth 2019]
- 25.4 s-1 for benzoyl-L-Leu ethyl ester; Sus scrofa [Folk 1965a]
- 28 s-1 for benzoyl-L-Leu methyl ester; Sus scrofa [Keil-Dlouha 1972]
- 3.6 s-1 for succinyl-Ala-Ala-Pro-Asn 4-nitroanilide (pH 8.0, temperature not specified in the publication); Homo sapiens [Szabo 2012]
- 46 s-1 for benzoyl-L-Tyr ethyl ester; Sus scrofa [Folk 1965a]
- 50 s-1 for acetyl-L-Leu methyl ester; Sus scrofa [Keil-Dlouha 1972]
- 80 s-1 for benzoyl-L-Tyr ethyl ester; Sus scrofa [Keil-Dlouha 1972]
- 9.2 s-1 for succinyl-Ala-Ala-Pro-Leu 4-nitroanilide (pH 8.0, temperature not specified in the publication); Homo sapiens [Szabo 2012]
- 92 s-1 for Acetyl-Tyr ethyl ester; Sus scrofa [Thomson 1976]

kcat/KM:
- 0.33 mM-1 s-1 for succinyl-Ala-Ala-Pro-Val 4-nitroanilide (pH 8.0, temperature not specified in the publication); Homo sapiens [Szabo 2012]
- 0.5 mM-1 s-1 for succinyl-Ala-Ala-Pro-Ile 4-nitroanilide (pH 8.0, temperature not specified in the publication); Homo sapiens [Szabo 2012]
- 0.77 mM-1 s-1 for succinyl-Ala-Ala-Pro-Ala 4-nitroanilide (pH 8.0, temperature not specified in the publication); Homo sapiens [Szabo 2012]
- 1 mM-1 s-1 for succinyl-Ala-Ala-Pro-Asn 4-nitroanilide (pH 8.0, temperature not specified in the publication); Homo sapiens [Szabo 2012]
- 1.5 mM-1 s-1 for succinyl-Ala-Ala-Pro-Gln 4-nitroanilide (pH 8.0, temperature not specified in the publication); Homo sapiens [Szabo 2012]
- 3.6 mM-1 s-1 for succinyl-Ala-Ala-Pro-Trp 4-nitroanilide (pH 8.0, temperature not specified in the publication); Homo sapiens [Szabo 2012]
- 490 mM-1 s-1 for succinyl-Ala-Ala-Pro-Met 4-nitroanilide (pH 8.0, temperature not specified in the publication); Homo sapiens [Szabo 2012]
- 600 mM-1 s-1 for succinyl-Ala-Ala-Pro-Phe 4-nitroanilide (pH 8.0, temperature not specified in the publication); Homo sapiens [Szabo 2012]
- 780 mM-1 s-1 for succinyl-Ala-Ala-Pro-Leu 4-nitroanilide (pH 8.0, temperature not specified in the publication); Homo sapiens [Szabo 2012]
- 850 mM-1 s-1 for succinyl-Ala-Ala-Pro-Tyr 4-nitroanilide (pH 8.0, temperature not specified in the publication); Homo sapiens [Szabo 2012]

Function:
- malfunction (pancreatitis-associated CTRC mutations can markedly increase the propensity of chymotrypsinogen C to elicit endoplasmic reticulum stress in pancreatic acinar cells. Diminished secretion and intracellular retention/degradation of the p.A73T CTRC mutant. Endoplasmic reticulum stress in AR42J cells is proportional to intracellular levels of the p.A73T CTRC mutant. No activation of the PERK pathway and NFkappaB in acinar cells expressing the p.A73T CTRC mutant. Apoptotic cell death in AR42J cells expressing the p.A73T CTRC mutant); Homo sapiens [Szmola 2010]
- malfunction (the protective effect of chymotrypsin C against pancreatitis can be compromised by loss-of-function mutations in CTRC, which increase risk for sporadic chronic pancreatitis); Homo sapiens [Jancso 2016]
- physiological function (intrapancreatic activation of human anionic trypsinogen is prevented through chymotrypsin-mediated degradation. Chymotrypsin C controls activation of human cationic trypsinogen through proteolytic cleavage of regulatory sites. Chymotrypsin C promotes degradation of anionic trypsinogen more effectively than it does with cationic trypsinogen); Homo sapiens [Jancso 2016]

Expression:
- up-regulated (in AR42J cells and mouse acini, CTRC is transiently expressed in its inactive zymogen form); Homo sapiens [Szmola 2010]

Source tissue:
- cell culture; Homo sapiens [Nemoda 2006]
- gut; Conogethes punctiferalis [Josephrajkumar 2007]
- pancreas; Sus scrofa, Homo sapiens [Thomson 1976, Folk 1965a, Folk 1965b, Rosendahl 2008]
- pancreas (activity is first detected at 6-7 days of age, glucocorticoids stimulate the perinatal development of pancreatic enzymes); Sus scrofa [Sangild 1994]
- pancreatic juice; Sus scrofa [Gabert 1997]

Post-translational modification:
- proteolytic modification (activation involves the specific cleavage by trypsin of the first basic bond in the N-terminal region); Sus scrofa [Peanasky 1969]
- proteolytic modification (chymotrypsin C is formed from subunit II of procarboxypeptidase A by specific cleavage by trypsin of the first basic bond in the N-terminal region); Bos taurus [Peanasky 1969]
- proteolytic modification (zymogen: chymotrypsinogen C); Sus scrofa [Keil-Dlouha 1972, Folk 1965a]

Variants:
- deletion mutant K247_R254del shows diminished activity; Homo sapiens [Rosendahl 2008]
- A73T (diminished activity); Homo sapiens [Rosendahl 2008]
- G217S (specific activity is about 7% of the wild type enzyme); Homo sapiens [Rosendahl 2008]
- Q48R (mutant shows about 30% activity of the wild type enzyme); Homo sapiens [Rosendahl 2008]
- R254W (shows about 50% of wild-type activity); Homo sapiens [Rosendahl 2008]
- R37Q (mutant shows essentially normal activity and secretion (about 82-88% activity of the wild type enzyme)); Homo sapiens [Rosendahl 2008]
- T58M (mutation in a late-onset case of recurrent acute pancreatitis. The T58M mutant chymotrypsin C has comparable biochemical characteristics to wild type enzyme on large substrates); Homo sapiens [Nemeth 2019]
- V235I (CTRC activity secreted by cells transfected with variant V235I is moderately reduced (about 65% of the wild type enzyme)); Homo sapiens [Rosendahl 2008]

Subunits:
- x * 30000, SDS-PAGE; Sus scrofa [Thomson 1976]
- x * 31800, calculation from amino acid sequence; Sus scrofa [Folk 1965a]

Molecular weight:
- 30000 Da (x * 30000, SDS-PAGE); Sus scrofa [Thomson 1976]
- 31800 Da (x * 31800, calculation from amino acid sequence); Sus scrofa [Folk 1965a]
- 72100 Da (SDS-PAGE); Conogethes punctiferalis [Josephrajkumar 2007]

Stability:
- when activation with enterokinase is carried out further inactivation and/or breakdown occurs; Sus scrofa [Gabert 1997]

Crystal structure:
- in complex with small protease inhibitor eglin C, to 1.9 A resolution. The inhibitor binds in a substrate-like manner filling the S6-S5' subsites of the substrate binding cleft. Significant binding affinity derives from burial of preferred hydrophobic residues at the P1, P4, and P2' positions of chymotrypsin C, although acidic P2' residues can also be accommodated by formation of an interfacial salt bridge. There is a ring of intense positive electrostatic surface potential surrounding the primarily hydrophobic substrate binding site. Long-range electrostatic attraction toward substrates of concentrated negative charge governs substrate discrimination; Homo sapiens [Batra 2013]

Cloning:
- cDNAs for the wild-type CTRC and the p.A73T mutant carrying a Glu-Glu epitope tag excised from pcDNA3.1(-)_CTRC expression plasmids with XhoI and EcoRI and subcloned into the VQ Ad5CMV shuttle vector under the control of a CMV promoter. Dexamethasone-differentiated AR42J rat acinar cells and freshly isolated mouse acini transfected with recombinant adenovirus carrying wild-type CTRC or the p.A73T pancreatitis-associated mutant; Homo sapiens [Szmola 2010]
- expressed in HEK293-T cells; Homo sapiens [Rosendahl 2008]
- expression in Escherichia coli Rosetta (DE3); Homo sapiens [Nemoda 2006]
- expression in HEK-293T cell; Homo sapiens [Szabo 2012]

Purification:
- aprotinin-agarose column chromatography; Conogethes punctiferalis [Josephrajkumar 2007]
- from inclusion bodies; Homo sapiens [Nemoda 2006]

Application:
- medicine (carriers of CTRC mutations may be at a higher risk of developing endoplasmic reticulum stress in the exocrine pancreas. Endoplasmic reticulum stress may contribute to parenchymal damage in chronic pancreatitis through acinar cell apoptosis); Homo sapiens [Szmola 2010]

Names used:
- caldecrin; Homo sapiens [Nemoda 2006, Szmola 2007]
- chymotrypsin C; Homo sapiens [Nemoda 2006, Jancso 2016]
- chymotrypsinogen C; Homo sapiens [Szmola 2010]
- CTRC; Homo sapiens [Rosendahl 2008, Szmola 2010, Szabo 2012, Jancso 2016, Nemeth 2019]
- elastase-associated acidic endopeptidase; Sus scrofa [Thomson 1976]
- elastase-like chymotrypsin; Conogethes punctiferalis [Josephrajkumar 2007]
- enzyme Y (chymotrypsin C is identical to enzyme Y, the trypsinogen-degrading enzymatic activity isolated from human pancreatic juice); Homo sapiens [Szmola 2007]
- Granzyme M; Mus musculus [Pao L.I.; Sumaria N.; Kelly J.M.; van Dommelen S.; Cretney E.; Wallace M.E.; Anthony D.A.; Uldrich A.P.; Godfrey D.I.; Papadimitriou J.M.; Mullbacher A.; Degli-Esposti M.A.; Smyth M.J. 2005]
- GrzM; Mus musculus [Pao L.I.; Sumaria N.; Kelly J.M.; van Dommelen S.; Cretney E.; Wallace M.E.; Anthony D.A.; Uldrich A.P.; Godfrey D.I.; Papadimitriou J.M.; Mullbacher A.; Degli-Esposti M.A.; Smyth M.J. 2005]

References:
[Sangild 1994] Sangild, P.T.; Westr๖m, B.R.; Fowden, A.L.; Silver, M. Developmental regulation of the porcine exocrine pancreas by glucocorticoids (1994), J. Pediatr. Gastroenterol. Nutr., 19, 204-212.
[Thomson 1976] Thomson, A.; Denniss, I.S. The identity of the elastase-associated acidic endopeptidase and chymotrypsin C from porcine pancreas (1976), Biochim. Biophys. Acta, 429, 581-590.
[Keil-Dlouha 1972] Keil-Dlouha, V.; Puigserver, A.; Marie, A.; Keil, B. On subunit II of bovine procarboxypeptidase A. Enzymatic specificity after tryptic activation (1972), Biochim. Biophys. Acta, 276, 531-535.
[Folk 1965a] Folk, J.E.; Schirmer, E.W. Chymotrypsin C. I. Isolation of the zymogen and the active enzyme: preliminary structure and specificity studies (1965), J. Biol. Chem., 240, 181-192.
[Folk 1965b] Folk, J.E.; Cole, P.W. Chymotrypsin C. II. Enzymatic specificity toward several polypeptides (1965), J. Biol. Chem., 240, 193-197.
[Peanasky 1969] Peanasky, R.J.; Gratecos, D.; Baratti, J.; Rovery, M. Mode of activation of N-terminal sequence of subunit II in bovine procarboxypeptidase A and of porcine chymotrypsinogen C (1969), Biochim. Biophys. Acta, 181, 82-92.
[Gabert 1997] Gabert, V.M.; Jensen, M.S.; Westr๖m, B.R.; Pierzynowski, S.G. Electrophoretic separation of proteolytic enzymes in pancreatic juice collected with the pouch or catheter method (1997), Int. J. Pancreatol., 22, 39-43.
[Nemoda 2006] Nemoda, Z.; Sahin-Toth, M. Chymotrypsin C (caldecrin) stimulates autoactivation of human cationic trypsinogen (2006), J. Biol. Chem., 281, 11879-11886.
[Pao L.I.; Sumaria N.; Kelly J.M.; van Dommelen S.; Cretney E.; Wallace M.E.; Anthony D.A.; Uldrich A.P.; Godfrey D.I.; Papadimitriou J.M.; Mullbacher A.; Degli-Esposti M.A.; Smyth M.J. 2005] Pao L.I.; Sumaria N.; Kelly J.M.; van Dommelen S.; Cretney E.; Wallace M.E.; Anthony D.A.; Uldrich A.P.; Godfrey D.I.; Papadimitriou J.M.; Mullbacher A.; Degli-Esposti M.A.; Smyth M.J. Functional analysis of granzyme M and its role in immunity to infection (2005), J. Immunol., 175, 3235-3243.
[Josephrajkumar 2007] Josephrajkumar, A.; Chakrabarty, R.; Thomas, G. Purification of elastase-like chymotrypsin from cardamom shoot and capsule bore (2007), Indian J. Exp. Biol., 45, 998-1002.
[Rosendahl 2008] Rosendahl, J.; Witt, H.; Szmola, R.; Bhatia, E.; Ozsvari, B.; Landt, O.; Schulz, H.U.; Gress, T.M.; Pfuetzer, R.; Loehr, M.; Kovacs, P.; Blueher, M.; Stumvoll, M.; Choudhuri, G.; Hegyi, P.; te Morsche, R.H.; Drenth, J.P.; Truninger, K.; Macek, M.; Puhl, G.; Witt, U.; Schmidt, H.; Buening, C.; Ockenga, J. Chymotrypsin C (CTRC) variants that diminish activity or secretion are associated with chronic pancreatitis (2008), Nat. Genet., 40, 78-82.
[Szmola 2007] Szmola, R.; Sahin-Toth, M. Chymotrypsin C (caldecrin) promotes degradation of human cationic trypsin: identity with Rinderknechts enzyme Y (2007), Proc. Natl. Acad. Sci. USA, 104, 11227-11232.
[Szmola 2010] Szmola, R.; Sahin-Toth, M. Pancreatitis-associated chymotrypsinogen C (CTRC) mutant elicits endoplasmic reticulum stress in pancreatic acinar cells (2010), Gut, 59, 365-372.
[Szabo 2012] Szabo, A.; Sahin-Toth, M. Determinants of chymotrypsin C cleavage specificity in the calcium-binding loop of human cationic trypsinogen (2012), FEBS J., 279, 4283-4292.
[Batra 2013] Batra, J.; Szabo, A.; Caulfield, T.R.; Soares, A.S.; Sahin-Toth, M.; Radisky, E.S. Long-range electrostatic complementarity governs substrate recognition by human chymotrypsin C, a key regulator of digestive enzyme activation (2013), J. Biol. Chem., 288, 9848-9859.
[Jancso 2016] Jancso, Z.; Sahin-Toth, M. Tighter control by chymotrypsin C (CTRC) explains lack of association between human anionic trypsinogen and hereditary pancreatitis (2016), J. Biol. Chem., 291, 12897-12905 .
[Nemeth 2019] Nemeth, B.C.; Hegyi, P.; Takacs, T. Evaluation of the pathogenic significance of the novel p.T58M chymotrypsin C variant in recurrent acute pancreatitis (2019), Pancreas, 48, E12-E14 .